MNXR192223: GDP-beta-L-galactose:hexose 1-phosphate guanylyltransferase

Reaction: GDP-alpha-D-mannose (MNXM1104188) + beta-L-galactose 1-phosphate (MNXM739961) = alpha-D-mannose 1-phosphate (MNXM1106057) + GDP-beta-L-galactose (MNXM728364)
Mass and charge balanced.
Compounds:
- GDP-alpha-D-mannose (MNXM1104188; chebi:57527), C16H23N5O16P2, charge -2, SMILES NC1=NC2=C(N=CN2[C@@H]2O[C@H](COP(=O)([O-])OP(=O)([O-])O[C@H]3O[C@H](CO)[C@@H](O)[C@H](O)[C@@H]3O)[C@@H](O)[C@H]2O)C(=O)N1
- beta-L-galactose 1-phosphate (MNXM739961; chebi:75522), C6H11O9P, charge -2, SMILES O=P([O-])([O-])O[C@H]1O[C@@H](CO)[C@@H](O)[C@@H](O)[C@@H]1O
- alpha-D-mannose 1-phosphate (MNXM1106057; chebi:58409), C6H11O9P, charge -2, SMILES O=P([O-])([O-])O[C@H]1O[C@H](CO)[C@@H](O)[C@H](O)[C@@H]1O
- GDP-beta-L-galactose (MNXM728364; chebi:61454), C16H23N5O16P2, charge -2, SMILES NC1=NC2=C(N=CN2[C@@H]2O[C@H](COP(=O)([O-])OP(=O)([O-])O[C@H]3O[C@@H](CO)[C@@H](O)[C@@H](O)[C@@H]3O)[C@@H](O)[C@H]2O)C(=O)N1
EC numbers: 2.7.7.69 (GDP-L-galactose/GDP-D-glucose: hexose 1-phosphate guanylyltransferase)

The same reaction in each source database:
- KEGG R07678 (GDP-beta-L-galactose:hexose 1-phosphate guanylyltransferase): GDP-L-galactose + D-Mannose 1-phosphate <=> beta-L-Galactose 1-phosphate + GDP-mannose
- MetaCyc RXN4FS-12: GDP-beta-L-galactose + alpha-D-mannose 1-phosphate => GDP-alpha-D-mannose + beta-L-galactose 1-phosphate
- Rhea 65708: GDP-beta-L-galactose + alpha-D-mannose 1-phosphate = beta-L-galactose 1-phosphate + GDP-alpha-D-mannose
- ModelSEED rxn26759 (RXN4FS-12.c): D-Mannose1-phosphate + GDP-L-galactose = GDP-mannose + alpha-L-galactose-1-phosphate
- ModelSEED rxn32839 (RXN4FS-12; rxn1477_c): D-Mannose1-phosphate + GDP-L-galactose = GDP-mannose + L-Galactose 1-phosphate
